Organism: Homo sapiens
Source: miRTarBase
Content: experimentally tested microRNA to target interactions; genes are those of the organism named

Repressed targets with strong evidence (1):
- UPK1A (uroplakin 1A): Immunoprecipitaion (IP), Luciferase reporter assay, qRT-PCR (site CCUCCGC); PMID 32368305

Weak evidence from HITS-CLIP, PMID 19536157 (2):
RILPL1, ZNF549

Weak evidence from HITS-CLIP, PMID 22927820 (1):
- SPRED1 (sprouty related EVH1 domain containing 1)

Weak evidence from HITS-CLIP, PMID 23313552 (14):
RAB33B, FNIP1, MAPKAPK5, MED16, IRAK1BP1, CCDC38, PRR13, OSMR, ZMYM1, TRUB2, GNS, CNBP, PDK3, MOCS3

Weak evidence from HITS-CLIP, PMID 23706177 (2):
RPL27A, JAM2

Weak evidence from HITS-CLIP, PMID 23824327 (6):
- FNBP1 (formin binding protein 1)
- METTL14 (methyltransferase 14, N6-adenosine-methyltransferase non-catalytic subunit)
- NACC2 (NACC family member 2)
- SIGLEC9 (sialic acid binding Ig like lectin 9)
- SLC24A4 (solute carrier family 24 member 4)
- TPM3 (tropomyosin 3)

Weak evidence from HITS-CLIP, PMID 24906430 (1):
- TBC1D24 (TBC1 domain family member 24)

Weak evidence from HITS-CLIP, PMID 27418678 (3):
- TVP23C (trans-golgi network vesicle protein 23 homolog C)
- FXN (frataxin)
- TRAPPC2 (trafficking protein particle complex subunit 2)

Weak evidence from PAR-CLIP, PMID 20371350 (3):
- EMILIN2 (elastin microfibril interfacer 2)
- PTPRF (protein tyrosine phosphatase receptor type F)
- LRRC3C (leucine rich repeat containing 3C)

Weak evidence from PAR-CLIP, PMID 21572407 (8):
DUSP28, ENTPD5, GPR27, HASPIN, MCF2L2, MRI1, OTUD7B, SYAP1

Weak evidence from PAR-CLIP, PMID 22100165 (1):
- FAM163A (family with sequence similarity 163 member A)

Weak evidence from PAR-CLIP, PMID 23446348 (5):
- TIAL1 (TIA1 cytotoxic granule associated RNA binding protein like 1)
- PRPS1L1 (phosphoribosyl pyrophosphate synthetase 1 like 1)
- FN3KRP (fructosamine 3 kinase related protein)
- SMC5 (structural maintenance of chromosomes 5)
- PAK2 (p21 (RAC1) activated kinase 2)

Weak evidence from PAR-CLIP, PMID 23592263 (38):
- SOX12 (SRY-box transcription factor 12)
- MDM4 (MDM4 regulator of p53)
- MIDN (midnolin)
- NCOR2 (nuclear receptor corepressor 2)
- VPS35 (VPS35 retromer complex component)
- FADS1 (fatty acid desaturase 1)
- SNAP23 (synaptosome associated protein 23)
- RAB11B (RAB11B, member RAS oncogene family)
- RNF20 (ring finger protein 20)
- HSP90B1 (heat shock protein 90 beta family member 1)
- ELAVL3 (ELAV like RNA binding protein 3)
- ZNF788P (zinc finger family member 788, pseudogene)
- CCDC125 (coiled-coil domain containing 125)
- MLH1 (mutL homolog 1)
- TANGO2 (transport and golgi organization 2 homolog)
- TTLL1 (TTL family tubulin polyglutamylase complex subunit L1)
- SLC7A5 (solute carrier family 7 member 5)
- TOR1B (torsin family 1 member B)
- ARHGAP1 (Rho GTPase activating protein 1)
- CHST12 (carbohydrate sulfotransferase 12)
- ATP5MJ (ATP synthase membrane subunit j)
- ENG (endoglin)
- CCNF (cyclin F)
- FXYD1 (FXYD domain containing ion transport regulator 1)
- ZC3HAV1L (ZC3HAV1 like)
- LIMS2 (LIM zinc finger domain containing 2)
- NCKAP1 (NCK associated protein 1)
- C3orf36 (chromosome 3 putative open reading frame 36)
- ZNF490 (zinc finger protein 490)
- DNLZ (DNL-type zinc finger)
- ZNF33A (zinc finger protein 33A)
- GM2A (ganglioside GM2 activator)
- NMNAT1 (nicotinamide nucleotide adenylyltransferase 1)
- KBTBD12 (kelch repeat and BTB domain containing 12)
- REXO1 (RNA exonuclease 1 homolog)
- NF2 (NF2, moesin-ezrin-radixin like (MERLIN) tumor suppressor)
- RFTN2 (raftlin family member 2)
- RBBP8 (RB binding protein 8, endonuclease)

Weak evidence from PAR-CLIP, PMID 24398324 (2):
- POU3F3 (POU class 3 homeobox 3)
- TLN2 (talin 2)

Weak evidence from PAR-CLIP, PMID 26701625 (23):
ANKRD52 TOR4A SPRY4 PHF7 FBXL16 SLX4 ORAI2 PRRC2B SRSF1 PIK3CD IRGQ C11orf98 ZNF584 MCU TYRO3 AGO2 MTPAP UQCC3 VPS18 CD180 NACC1 PIGO PRPS1

Weak evidence from PAR-CLIP, PMID 27292025 (59):
ADSL, ANKDD1A, ARGFX, ARMH3, C3, CBY3, CDC42EP4, CDK9, CDR1, CEP43, DENND2C, DNTTIP2, EXPH5, FAM241A, FBXW2, FECH, FOXK1, GCNT3, GIPC1, GJC1, GNPTAB, GPALPP1, HELZ, IREB2, ITGAX,
LILRA5, LIPG, LPIN3, MAST3, MED29, MRPS21, MRPS23, NT5DC3, PLEKHG3, PPP1R3G, PTGR2, RANBP6, RBM28, RBM4B, RBMS2, RESF1, RNF125, RPH3AL, SCO1, SDHAF1, SLC10A6, SPATS2L, STAT2, TBC1D15, TMEM44,
TNNI1, TRMT2B, VENTX, VPS53, ZDHHC24, ZNF141, ZNF35, ZNF560, ZNF607

microRNA: hsa-miR-658
